Organism: Bos taurus
Specific function: Produced by macrophages, IFN-alpha have antiviral activities. Interferon stimulates the production of two enzymes: a protein kinase and an oligoadenylate synthetase.
Domains: Interferon (PF00143)

Associated metabolites
Oligoadenylate

Gene Ontology
Biological process: defense response to virus; T cell activation involved in immune response; B cell differentiation; humoral immune response; response to exogenous dsRNA; cytokine-mediated signaling pathway; positive regulation of peptidyl-serine phosphorylation of STAT protein; B cell proliferation; adaptive immune response; natural killer cell activation involved in immune response
Cellular component: extracellular space
Molecular function: type I interferon receptor binding; cytokine activity

References
PMID 2985969

Protein: Interferon alpha-1 (UniProt P07348, HMDBP14006)